LAG3: innate immunity interactions
Curated in InnateDB. Organism: Homo sapiens.

LAG3 interacts with CENPJ (physical association). two hybrid, PMID 11592063; pull down, mononuclear cell, peripheral blood mononuclear cell, PMID 11592063
LAG3 physically interacts with CENPJ (physical interaction). pull down, PMID 11592063